alpha-D-Man-(1->3)-beta-D-GlcNAc-(1->4)-alpha-D-GlcNAc-PP-undecaprenol (cpd47281) in ModelSEED biochemistry

formula C77H126N2O22P2, charge -2, mass 1493.79; SMILES CC(=O)N[C@H]1[C@@H](OP(=O)([O-])OP(=O)([O-])OC/C=C(/C)CC/C=C(/C)CC/C=C(/C)CC/C=C(/C)CC/C=C(/C)CC/C=C(/C)CC/C=C(/C)CC/C=C(/C)CC/C=C(/C)CC/C=C(/C)CCC=C(C)C)O[C@H](CO)[C@@H](O[C@@H]2O[C@H](CO)[C@@H](O)[C@H](O[C@H]3O[C@H](CO)[C@@H](O)[C@H](O)[C@@H]3O)[C@H]2NC(C)=O)[C@@H]1O; InChIKey ZQTVXLAUDNTQFF-NUNKOEIXSA-L

Synonyms: alpha-D-mannopyranosyl-(1->3)-N-acetyl-beta-D-glucosaminyl-(1->4)-N-acetyl-alpha-D-glucosaminyl-diphospho-ditrans,octacis-undecaprenol

MetaCyc CPD-23873

Formed in:
- GDP-mannose + beta-D-GlcNAc-(1->4)-alpha-D-GlcNAc-PP-undecaprenol <=> GDP + H+ + alpha-D-Man-(1->3)-beta-D-GlcNAc-(1->4)-alpha-D-GlcNAc-PP-undecaprenol (rxn59460)
Consumed in:
- GDP-mannose + alpha-D-Man-(1->3)-beta-D-GlcNAc-(1->4)-alpha-D-GlcNAc-PP-undecaprenol <=> GDP + H+ + beta-D-Man-(1->4)-alpha-D-Man-(1->3)-beta-D-GlcNAc-(1->4)-alpha-D-GlcNAc-PP-Und (rxn60234)